Organism: Homo sapiens
Source: miRTarBase
Content: experimentally tested microRNA to target interactions; genes are those of the organism named

Repressed targets with strong evidence (8):
- KDM3A (lysine demethylase 3A): Immunohistochemistry (IHC), Immunoprecipitaion (IP), Luciferase reporter assay, qRT-PCR, Western blotting (site gcuggagaaaaaccgaCUCUUGg); PMID 33888871
- BRMS1 (BRMS1 transcriptional repressor and anoikis regulator): Luciferase reporter assay, Western blotting; PMID 34096224
- ESR1 (estrogen receptor 1): Next Generation Sequencing (NGS), qRT-PCR, Western blot; PMID 28008602
- DANCR (differentiation antagonizing non-protein coding RNA): Luciferase reporter assay, Western blotting, qRT-PCR; PMID 33968662
- COPB2 (coat protein complex I subunit beta 2): FACS, Luciferase reporter assay, qRT-PCR, Western blotting (site UUUCCUUUCUCAAUAAUGAAAAU); PMID 32004259
- YAP1 (Yes1 associated transcriptional regulator): Immunohistochemistry (IHC), Immunoprecipitaion (IP), Luciferase reporter assay, qRT-PCR, Western blotting; PMID 33888871
- PAX6 (paired box 6): Luciferase reporter assay, Western blot; PMID 25323813
- NOS3 (nitric oxide synthase 3): Luciferase reporter assay, qRT-PCR; PMID 26647850

Weak evidence from HITS-CLIP, PMID 19536157 (37):
- ZNF160 (zinc finger protein 160)
- ZNF264 (zinc finger protein 264)
- ZCCHC24 (zinc finger CCHC-type containing 24)
- FGD4 (FYVE, RhoGEF and PH domain containing 4)
- TMEM81 (transmembrane protein 81)
- ZFP36L1 (ZFP36 like 1 zinc finger CCCH-type)
- RAD50 (RAD50 double strand break repair protein)
- TENM1 (teneurin transmembrane protein 1)
- SLC25A21 (solute carrier family 25 member 21)
- CCDC39 (coiled-coil domain 39 molecular ruler complex subunit)
- ABHD15 (abhydrolase domain containing 15)
- MARCHF4 (membrane associated ring-CH-type finger 4)
- GLIPR1L2 (GLIPR1 like 2)
- NCKAP1 (NCK associated protein 1)
- GALR1 (galanin receptor 1)
- TADA2A (transcriptional adaptor 2A)
- FAM229B (family with sequence similarity 229 member B)
- STMN4 (stathmin 4)
- PRPF38A (pre-mRNA processing factor 38A)
- ZNF449 (zinc finger protein 449)
- UFL1 (UFM1 specific ligase 1)
- NIPAL2 (NIPA like domain containing 2)
- SCOC (short coiled-coil protein)
- SPN (sialophorin)
- TRAPPC6B (trafficking protein particle complex subunit 6B)
- CERS4 (ceramide synthase 4)
- CLDND1 (claudin domain containing 1)
- SSH3 (slingshot protein phosphatase 3)
- AKR1D1 (aldo-keto reductase family 1 member D1)
- SLC30A10 (solute carrier family 30 member 10)
- CRIPT (CXXC repeat containing interactor of PDZ3 domain)
- EPGN (epithelial mitogen)
- TRDN (triadin)
- TASOR (transcription activation suppressor)
- NT5DC1 (5'-nucleotidase domain containing 1)
- LINC00598 (long independently transcribed non-coding RNA 598)
- NEGR1 (neuronal growth regulator 1)

Weak evidence from HITS-CLIP, PMID 21572407 (2):
LILRB1 MCAM

Weak evidence from HITS-CLIP, PMID 23313552 (5):
- ARL6IP1 (ARL6 interacting reticulophagy regulator 1)
- KHSRP (KH-type splicing regulatory protein)
- PDS5A (PDS5 cohesin associated factor A)
- COL4A1 (collagen type IV alpha 1 chain)
- C1orf52 (chromosome 1 open reading frame 52)

Weak evidence from HITS-CLIP, PMID 23824327 (172):
SLFN12L ZNF24 FAAP24 MAPK14 KCND3 KCNT2 FGF10 AGPS MDC1 RAB3IP SAP30 DSE SPAST GALM IRX2 FOXP1 FMC1-LUC7L2 ZNF326 ARFGEF2 ARPC1B WDR59 PCDH19 SLC38A1 ANKRD44 VCAN
RUNX1 MRPS18C NAV2 TBCA GNA12 HSPA6 HS3ST1 MYOCD RSL1D1 COX19 SPIB KLHL4 DERL2 STON2 EIF3E PAX5 PAPSS2 MAP3K7 PNRC1 C1orf56 DYRK1A FOXN3 SPPL3 SGO2 ZNF207
CCDC6 NR2F6 NFIA DCAF7 SLC35G3 FRMPD3 MDGA2 HBEGF RIMS2 FOXF2 TAS2R30 APPL1 SH3KBP1 VSIG10 FAXC IER5 PLCG1 NUFIP2 HSPD1 PPP2R1A ARAP2 GNA14 PHF13 ZNF283 TAOK3
FOXJ3 CLIC5 POU3F2 TMEM107 DCTN5 MIDN LILRB2 SULT1C4 UBAP2 PDE11A HS3ST3B1 PDE7B COLEC12 RASGRP3 PCNX2 ETV6 FBXO17 TMTC1 COX17 ALKBH4 CRISP1 GATAD2B RAP2B KCNMB4 OMA1
PLAAT3 SNAP29 GABRB2 FBXO47 EMC3 SSR3 SLC25A24 WHAMM RNF41 KCNN3 PCSK2 RAB3B ZNF124 ZMAT4 ADAMTS8 CACNA1E SHMT1 PCLAF NOTCH1 ENTPD5 UGCG FAM199X GFRA1 ZNF225 PDCD11
RPS6KA5 IL6R PGCKA1 TMEM33 BLOC1S5 GOLGA6L4 PRRC2B BSDC1 PNO1 TTF2 RAP2A AJAP1 SLC22A9 ZNF134 ZBTB7A NINJ1 SGCD DLX3 RNF128 KLHDC10 UTP4 LUC7L2 SH3TC2 TASL HYCC2
ADAMTS4 HRH1 FAM89A ADCYAP1 PPARA ZFX ZIC4 SNX9 CADPS QTMAN HLA-DRB1 NUCB1 ARL4C SAR1A ARK2C PKHD1 KANSL1L ZNF362 ZNF37A CYLD GTF2I RNF150

Weak evidence from HITS-CLIP, PMID 27418678 (8):
- CKAP4 (cytoskeleton associated protein 4)
- ACER3 (alkaline ceramidase 3)
- DMXL1 (Dmx like 1)
- FZD2 (frizzled class receptor 2)
- CYFIP2 (cytoplasmic FMR1 interacting protein 2)
- UQCRFS1 (ubiquinol-cytochrome c reductase, Rieske iron-sulfur polypeptide 1)
- BASP1 (brain abundant membrane attached signal protein 1)
- GSKIP (GSK3B interacting protein)

Weak evidence from HITS-CLIP, PMID 28735896 (1):
- KIAA1671 (KIAA1671)

Weak evidence from PAR-CLIP, PMID 20371350 (16):
AOC3, BCOR, CACNA1A, CHERP, ENTPD4, FAM114A1, FANCF, RAPGEF2, RPS21, SRSF1, SSB, VPS50, XKR4, ZNF268, ZNF616, ZNF786

Weak evidence from PAR-CLIP, PMID 21572407 (12):
- CAMSAP1 (calmodulin regulated spectrin associated protein 1)
- CNKSR3 (CNKSR family member 3)
- CTTNBP2NL (CTTNBP2 N-terminal like)
- FAM107B (family with sequence similarity 107 member B)
- JCAD (junctional cadherin 5 associated)
- LRIG3 (leucine rich repeats and immunoglobulin like domains 3)
- MIB1 (MIB E3 ubiquitin protein ligase 1)
- PDCD10 (programmed cell death 10)
- PMAIP1 (phorbol-12-myristate-13-acetate-induced protein 1)
- RSRC1 (arginine and serine rich coiled-coil 1)
- TNFAIP3 (TNF alpha induced protein 3)
- TXLNG (taxilin gamma)

Weak evidence from PAR-CLIP, PMID 22012620 (11):
- INSIG2 (insulin induced gene 2)
- TOB1 (transducer of ERBB2, 1)
- TMEM131L (transmembrane 131 like)
- COMMD6 (COMM domain containing 6)
- TFEC (transcription factor EC)
- DNAJC21 (DnaJ heat shock protein family (Hsp40) member C21)
- MBNL1 (muscleblind like splicing regulator 1)
- SOCS3 (suppressor of cytokine signaling 3)
- TAF1D (TATA-box binding protein associated factor, RNA polymerase I subunit D)
- NDNF (neuron derived neurotrophic factor)
- IKZF5 (IKAROS family zinc finger 5)

Weak evidence from PAR-CLIP, PMID 22100165 (3):
- IFIT1 (interferon induced protein with tetratricopeptide repeats 1)
- LBR (lamin B receptor)
- MGAT4C (MGAT4 family member C)

Weak evidence from PAR-CLIP, PMID 22291592 (2):
- MORC1 (MORC family CW-type zinc finger 1)
- STAT5B (signal transducer and activator of transcription 5B)

Weak evidence from PAR-CLIP, PMID 23446348 (11):
ELK4 ID2 MDM2 NFIB NUP42 PUM1 RCC2 TACR3 TSR1 YAF2 ZNF180

Weak evidence from PAR-CLIP, PMID 23592263 (11):
- CDKN1B (cyclin dependent kinase inhibitor 1B)
- DDIT4 (DNA damage inducible transcript 4)
- GNAL (G protein subunit alpha L)
- HAT1 (histone acetyltransferase 1)
- INSIG1 (insulin induced gene 1)
- NECAP1 (NECAP endocytosis associated 1)
- SREK1IP1 (SREK1 interacting protein 1)
- TMBIM6 (transmembrane BAX inhibitor motif containing 6)
- YWHAZ (tyrosine 3-monooxygenase/tryptophan 5-monooxygenase activation protein zeta)
- ZNF426 (zinc finger protein 426)
- ZNF460 (zinc finger protein 460)

Weak evidence from PAR-CLIP, PMID 26701625 (4):
- HMGA2 (high mobility group AT-hook 2)
- GRK2 (G protein-coupled receptor kinase 2)
- RTN3 (reticulon 3)
- AFMID (arylformamidase)

Weak evidence from PAR-CLIP, PMID 27292025 (7):
ARHGEF39, TCAIM, ZNF18, CDKL2, MAGEA12, MRPL50, PCGF3

microRNA: hsa-miR-335-3p
